SynGO synapse annotation of Rpl10
Organism: Mus musculus
Type: Gene Ontology causal activity model
Rationale: The supplemental table S1 contains proteins identified in the PSD preparation (Synaptic junctional protein preparation). For proteins coming from datasets derived from PSD (detergent-resistant synaptic junctions) preparations without defined selection / enrichment of the pre- or postsynaptic compartment we cannot assign these proteins to excitatory and/or inhibitory nor to the presynapse or / and postsynapse without further information.. Experimental description: Briefly adult mouse brains (2-16 months, 20 animals, 10 g wet weight) were homogenized ... p. 915
Gene products: Rpl10

Annotated activities:
1. activity of Rpl10 [cell fractionation, mass spectrometry: PMID 16452087]
   occurs in: synapse (part of brain) [PMID 16452087]